Equation: L-histidine + 2-oxoglutarate = 3-(imidazol-5-yl)pyruvate + L-glutamate
Participants:
- L-histidine [L-histidine zwitterion]: CHEBI:57595; formula C6H9N3O2, charge 0; SMILES [NH3+][C@@H](Cc1c[nH]cn1)C(=O)[O-]
- 2-oxoglutarate [2-oxoglutarate(2−)]: CHEBI:16810; formula C5H4O5, charge -2; SMILES O=C([O-])CCC(=O)C(=O)[O-]
- 3-(imidazol-5-yl)pyruvate: CHEBI:58133; formula C6H5N2O3, charge -1; SMILES O=C([O-])C(=O)Cc1cnc[nH]1
- L-glutamate [L-glutamate(1−)]: CHEBI:29985; formula C5H8NO4, charge -1; SMILES [NH3+][C@@H](CCC(=O)[O-])C(=O)[O-]
Reaction SMILES (left to right): [NH3+][C@@H](CC1=CNC=N1)C(=O)[O-].O=C([O-])CCC(=O)C(=O)[O-]>>O=C([O-])C(=O)CC1=CN=CN1.[NH3+][C@@H](CCC(=O)[O-])C(=O)[O-]
Status: approved, chemically balanced.

Enzymes curated in Swiss-Prot (1 proteins, 1 organisms):
- Caldanaerobacter subterraneus subsp. tengcongensis (strain DSM 15242 / JCM 11007 / NBRC 100824 / MB4) (Thermoanaerobacter tengcongensis): hisC (Q8R5Q4; experimental; PMID:22569339)

Literature: PMID:22569339, PMID:4303364

Enzyme classification: EC 2.6.1.38, histidine transaminase
Gene Ontology function: GO:0008110 L-histidine:2-oxoglutarate transaminase activity
Cross-references: MetaCyc HISTTRANSAM-RXN; KEGG R01161
Rhea entry RHEA:16565.
